GYY 4137
Rattus norvegicus, Comparative Toxicogenomics Database, MeSH C529376

Interactions in context:
- GYY 4137 inhibits the reaction [AGT protein results in decreased expression of FOXO3 protein] (PMID 28503736)
- GYY 4137 inhibits the reaction [AGT protein results in decreased expression of SIRT3 protein] (PMID 28503736)
- GYY 4137 inhibits the reaction [AGT protein results in decreased expression of SOD2 protein] (PMID 28503736)
- GYY 4137 inhibits the reaction [AGT protein results in increased expression of MYH7 mRNA] (PMID 28503736)
- GYY 4137 inhibits the reaction [AGT protein results in increased expression of NPPA mRNA] (PMID 28503736)
- GYY 4137 inhibits the reaction [AGT protein results in increased expression of NPPB mRNA] (PMID 28503736)
- SIRT3 protein affects the reaction [GYY 4137 inhibits the reaction [AGT protein results in decreased expression of FOXO3 protein]] (PMID 28503736)
- SIRT3 protein affects the reaction [GYY 4137 inhibits the reaction [AGT protein results in decreased expression of SOD2 protein]] (PMID 28503736)
- SIRT3 protein affects the reaction [GYY 4137 inhibits the reaction [AGT protein results in increased expression of MYH7 mRNA]] (PMID 28503736)
- SIRT3 protein affects the reaction [GYY 4137 inhibits the reaction [AGT protein results in increased expression of NPPA mRNA]] (PMID 28503736)
- SIRT3 protein affects the reaction [GYY 4137 inhibits the reaction [AGT protein results in increased expression of NPPB mRNA]] (PMID 28503736)
- GYY 4137 inhibits the reaction [Sodium Chloride, Dietary results in decreased expression of CBS protein] (PMID 28185984)
- GYY 4137 inhibits the reaction [Sodium Chloride, Dietary results in increased expression of CYBB protein] (PMID 28185984)
- GYY 4137 inhibits the reaction [Sodium Chloride, Dietary results in decreased expression of IL10 protein] (PMID 28185984)
- GYY 4137 inhibits the reaction [Sodium Chloride, Dietary results in increased expression of IL1B protein] (PMID 28185984)
- GYY 4137 inhibits the reaction [Sodium Chloride, Dietary results in increased expression of NOX4 protein] (PMID 28185984)
- SIRT3 affects the susceptibility to GYY 4137 (PMID 28503736)
- GYY 4137 inhibits the reaction [Sodium Chloride, Dietary results in decreased expression of SOD1 protein] (PMID 28185984)

Effects on cell and tissue processes:
- GYY 4137 inhibits the reaction [Sodium Chloride, Dietary results in decreased hydrogen sulfide biosynthetic process], in Paraventricular Hypothalamic Nucleus (PMID 28185984)
- GYY 4137 inhibits the reaction [Sodium Chloride, Dietary results in increased norepinephrine biosynthetic process], in Plasma (PMID 28185984)
- GYY 4137 inhibits the reaction [AGT protein results in increased positive regulation of cell size], in Heart Ventricles, Myocytes, Cardiac, Cells, Cultured (PMID 28503736)
- SIRT3 protein affects the reaction [GYY 4137 inhibits the reaction [AGT protein results in increased positive regulation of cell size]], in Heart Ventricles, Myocytes, Cardiac, Cells, Cultured (PMID 28503736)
- GYY 4137 inhibits the reaction [AGT protein results in increased superoxide anion generation], in Heart Ventricles, Myocytes, Cardiac, Cells, Cultured (PMID 28503736)
- SIRT3 protein affects the reaction [GYY 4137 inhibits the reaction [AGT protein results in increased superoxide anion generation]], in Heart Ventricles, Myocytes, Cardiac, Cells, Cultured (PMID 28503736)
